Possible Homo sapiens genes, matched automatically to the figure's text: METTL3, KEAP1, DGCR8, CAT, NRF1, TFAM, FTO, COX5A, YTHDF3, METTL14, WTAP, PRDX3, HECTD4, ABCA5, SLC22A17

Caption: METTL3 increases the activity of intracellular antioxidant enzymes such as SOD, CAT, and GSH-PX to resist oxidative stress by regulating the Keap1-Nrf2 pathway. Overexpression of FTO up-regulates the expression of genes involved in mitochondrial biosynthesis and oxidative phosphorylation, thereby affecting the mitochondrial oxidative respiratory chain and enhancing the level of oxidative stress. YTHDF3 inhibits mitochondrial oxidative stress by regulating PRDX3 in a m6A-dependent manner. manner regulates PRDX3 and inhibits mitochondrial oxidative stress. Meanwhile, oxidative stress induced by hydrogen peroxide and arsenite increased the level of intracellular m6A methyltransferase and thus the overall level of m6A modification. Created with BioRender.com
Paper: N6-methyladenosine (m6A) modification in inflammation: a bibliometric analysis and literature review. Zewen Li, et al. PeerJ. 2024;12(NA). PMC11648684, F10
Pathway figure: Main mechanisms involved in the regulation of oxidative stress by m6A
